Candidate Homo sapiens genes, from OCR of the figure and alias matching: FLT3, CYP3A4, IDH2, IDH1

Caption: Mechanisms of resistance exemplified with a brief demonstration of intrinsic mechanisms, such as secondary acquisition of mutations, activation of alternative signaling pathways within the cell, alterations in epigenetic regulators, or metabolic changes affecting anti-apoptotic processes. Extrinsic mechanisms of resistance within the bone marrow microenvironment of patients with FLT3 mutations, driven by stromal cell metabolism and local cytokine signaling. Drugs used in clinical trials active against FLT3 mutant AML: Midostaurin (1), Sorafenib (2), Gilteritinib (3), Quizartinib (4), Crenolanib (10). Drugs able to rescue resistance to FLT3 inhibitors: Gilteritinib (3), cellular therapy AMG-553 (5), RAS inhibitor RMC-7977 (6), IDH1 inhibitor Ivosidenib (7), IDH2 inhibitors Enasidenib (7), Venetoclax (8), synthetic retinoids (9), ATO (9). This figure was generated using Biorender (https://www.biorender.com)
Paper: FLT3: A 35-Year Voyage from Discovery to the Next Generation of Targeted Therapy in AML. Maria-Camelia Stancioaica, et al. Cancers (Basel). 2025 Nov;17(21). PMC12608606, F2
Pathway figure: FLT3: A 35-Year Voyage from Discovery to the Next Generation of Targeted Therapy in AML
